# Protein LUTEIN DEFICIENT 5, chloroplastic (CYP97A3, UniProt Q93VK5)

Organism: Arabidopsis thaliana
EC: 1.14.-.-

## Reactions catalysed
α-Carotene + 4 Hydrogen Ion + 2 Oxygen + 4 Reduced ferredoxin => Zeinoxanthin + 2 Water + 4 Oxidized ferredoxin
B-Carotene + 4 Hydrogen Ion + 2 Oxygen + 4 Reduced ferredoxin => β-Cryptoxanthin + 2 Water + 4 Oxidized ferredoxin
β-Cryptoxanthin + 4 Hydrogen Ion + 2 Oxygen + 4 Reduced ferredoxin => Zeaxanthin + 2 Water + 4 Oxidized ferredoxin

## Function
Heme-containing cytochrome P450 involved in the biosynthesis of xanthophylls. Specific for beta-ring hydroxylation of alpha- and beta-carotene. Has also a low activity toward the epsilon-rings of alpha-carotene. The beta-ring of alpha-carotene is the preferred substrate in planta.